RTL9 (Homo sapiens): relations recorded in Comparative Toxicogenomics Database

RTL9 is affected by 17beta-estradiol [PMID 31614463]; 2,2',4,4'-Tetrabromodiphenyl ether [PMID 31675489]; 2,4,6-tribromophenol [PMID 31675489]; 2,4-dibromophenyl 2,4,6-tribromophenyl ether [PMID 31675489]; 3,3',5,5'-tetrabromobisphenol A [PMID 31675489]; N-Nitrosopyrrolidine [PMID 32234424]; O-methyleugenol [PMID 32234424]; S-(1,2-dichlorovinyl)-L-cysteine [PMID 35811015]; aflatoxin B1 [PMID 27153756]; benzo[a]pyrene [PMID 32234424]; caffeine [PMID 35688186]; cisplatin [PMID 27392435]; ethyl methanesulfonate [PMID 23649840]; lipopolysaccharide [PMID 35811015]; methyl methanesulfonate [PMID 23649840]; sunitinib [PMID 31533062]; valproic acid [PMID 29154799].